o,p'-DDT
Xenopus laevis, Comparative Toxicogenomics Database, MeSH C016340

Interactions in context:
- o,p'-DDT inhibits the reaction [[6-fluorotestosterone co-treated with Norgestrel] binds to and results in increased activity of AR.L protein] (PMID 33049310)
- o,p'-DDT binds to and results in increased activity of ESR1.L protein (PMID 33049310)
- o,p'-DDT binds to and results in increased activity of ESR2.L protein (PMID 33049310)
